The glutaminase II pathway
Urinary 2-hydroxy-5-oxoproline, the lactam form of α-ketoglutaramate, is markedly increased in urea cycle disorders. Tomiko Kuhara, et al. Anal Bioanal Chem. ;400(7):1843-1851. PMC3412270, F1

The glutaminase II pathway. Glutamine transaminases catalyze a freely reversible transamination reaction between L-glutamine and a suitable α-keto acid substrate to generate the α-keto acid analogue of L-glutamine (α-ketoglutaramate; KGM) and an L-amino acid. Two glutamine transaminases have been described, namely glutamine transaminase K (GTK) and glutamine transaminase L (GTL). Both glutamine transaminases have a broad specificity toward α-keto acids. However, an especially prominent α-keto acid substrate for both enzymes is α-keto-γ-methiolbutyrate, an important component of the methionine salvage pathway [, , ]. Note that although the glutamine transaminase reaction is freely reversible, the reaction is drawn in the direction of glutamine utilization by the cyclization of the product KGM to a lactam (2-hydroxy-5-oxoproline) and by hydrolysis of KGM to α-ketoglutarate. Under physiological conditions ~99.7% of KGM is in the cyclized (lactam) form and only 0.3% is in the open-chain form (i.e., the substrate form of ω-amidase) []. Modified from []
